Methylglyoxal degradation in Francisella tularensis subsp. holarctica (strain OSU18)

Class: Secondary metabolite metabolism

Sub-pathway: (R)-lactate from methylglyoxal
Step 2 of 2: Hydroxyacylglutathione hydrolase, gene gloB (FTH_0660), UniProt Q0BMS2, EC 3.1.2.6
  an S-(2-hydroxyacyl)glutathione + H2O = a 2-hydroxy carboxylate + glutathione + H(+) [RHEA:21864]
  Cofactors: Zn(2+)
  Evidence for the pathway: by sequence model
